fructose-1,6-diphosphate
organism not stated, Comparative Toxicogenomics Database, MeSH C029063

Interactions in context:
- [ALDOB protein results in increased metabolism of Dihydroxyacetone Phosphate] which results in increased chemical synthesis of fructose-1,6-diphosphate (PMID 15733923)
- [ALDOB protein results in increased metabolism of Glyceraldehyde 3-Phosphate] which results in increased chemical synthesis of fructose-1,6-diphosphate (PMID 15733923)
